Pathway figure: Proposed involvement of the GABA/GABAA​ receptor pathway and aquaporin-1 (AQP1) in the pathophysiology of acute lung injury (ALI)
Paper: Understanding the relationship between lung GABAA receptors and aquaporin-1: a new therapeutic approach for acute lung injury. Hamza Halici, et al. BMC Pulm Med. 2026;26(NA). PMC13235012, F1

Caption: Proposed involvement of the GABA/GABAA​ receptor pathway and aquaporin-1 (AQP1) in the pathophysiology of acute lung injury (ALI). The graphical abstract illustrates how alterations in the GABA/GABAA receptor pathway and AQP1 expression may contribute to inflammation and alveolar structural damage in LPS-induced acute lung injury
